Pathway figure: SMC contraction is modulated by two manners that are both involve Ca2+
Paper: Role of smooth muscle cells in Cardiovascular Disease. Yingzhi Zhuge, et al. Int J Biol Sci. 2020;16(14):2741-2751. PMC7586427, F2
Automatic matches of the figure's words to Homo sapiens gene names (unchecked): FZD4, NMUR1, LPAR3, LGR6, MRGPRX3, MRGPRX4, GPR151, OXER1, GPRC6A, MRGPRX1, VN1R17P, GPR166P, GRM1, GRM2, GRM3, GRM4, GRM5, GRM6, GRM7, GRM8, CASR, GABBR1, GABBR2, GPR156, GPR158, GPR179, GPRC5A, GPRC5B, GPRC5C, GPRC5D, HSPG2, PLCE1, PLCZ1, PLCB1, PLCB2, PLCB3, PLCB4, PLCD1, PLCD3, PLCD4, PLCG1, PLCG2, RYR1, RYR2, RYR3, ITPR1, ITPR3, MYLK, MYLK2, MYLK3, MLC1, DYM

Caption: SMC contraction is modulated by two manners that are both involve Ca2+. One is through action potential induced by chemical signals or stretch stimuli, which promotes extracellular Ca2+ influx into intracellular cytosol. Most cytosolic Ca2+ comes from extracellular sources, but a small part is released by the RYR. Another is G-protein coupled receptor-PLC-IP3 pathway triggered by chemical signals, which then activates IP3R in the SR membrane to release Ca2+ into the cytosol. The elevated level of Ca2+ combines with CaM to form Ca2+-CaM compounds, which then combine with and activate cytoplasmic myosin light chain kinase (MLCK). The activation of MLCK promotes the phosphorylation of myosin light chain (MLC) for SMC contraction.
